Relations of Homo sapiens RDH16 in Recon X, through Pathway Commons
The pairs below are inferred automatically from reactions and complexes. Any citations are for those, not for the pair itself.

RDH16 catalyses a step that follows the step catalysed by BCO1 [PMID 1503811, 10329026, 10799297, 11401432, 12226107, 12534290]; PNPLA4 [PMID 1503811, 10329026, 12226107, 12534290, 15955102].
RDH16 catalyses a step that precedes the step catalysed by LRAT [PMID 1503811, 10329026, 12226107, 12534290, 14596594, 15474300].
RDH16 controls consumption of retinal [PMID 1503811, 10329026, 12226107, 12534290]; retinol [PMID 1503811, 10329026, 12226107, 12534290].
RDH16 controls production of retinal [PMID 1503811, 10329026, 12226107, 12534290]; retinol [PMID 1503811, 10329026, 12226107, 12534290].